rhto: Endocytosis
Organism: Rhodotorula toruloides
24 reactions and 3 genes.

reaction | equation | compartment | EC | gene rule | PMID
PI 4-P 5-kinase (1-16:0, 2-16:1), nucleus | ATP + 1-phosphatidyl-1D-myo-inositol 4-phosphate (1-16:0, 2-16:1) → ADP + H+ + 1-phosphatidyl-1D-myo-inositol 4,5-bisphosphate (1-16:0, 2-16:1) | nucleus | 2.7.1.68 | RHTO_00646 | -
PI 4-P 5-kinase (1-16:1, 2-16:1), nucleus | ATP + 1-phosphatidyl-1D-myo-inositol 4-phosphate (1-16:1, 2-16:1) → ADP + H+ + 1-phosphatidyl-1D-myo-inositol 4,5-bisphosphate (1-16:1, 2-16:1) | nucleus | 2.7.1.68 | RHTO_00646 | -
PI 4-P 5-kinase (1-18:0, 2-16:1), nucleus | ATP + 1-phosphatidyl-1D-myo-inositol 4-phosphate (1-18:0, 2-16:1) → ADP + H+ + 1-phosphatidyl-1D-myo-inositol 4,5-bisphosphate (1-18:0, 2-16:1) | nucleus | 2.7.1.68 | RHTO_00646 | -
PI 4-P 5-kinase (1-18:1, 2-16:1), nucleus | ATP + 1-phosphatidyl-1D-myo-inositol 4-phosphate (1-18:1, 2-16:1) → ADP + H+ + 1-phosphatidyl-1D-myo-inositol 4,5-bisphosphate (1-18:1, 2-16:1) | nucleus | 2.7.1.68 | RHTO_00646 | -
PI 4-P 5-kinase (1-16:0, 2-18:1), nucleus | ATP + 1-phosphatidyl-1D-myo-inositol 4-phosphate (1-16:0, 2-18:1) → ADP + H+ + 1-phosphatidyl-1D-myo-inositol 4,5-bisphosphate (1-16:0, 2-18:1) | nucleus | 2.7.1.68 | RHTO_00646 | -
PI 4-P 5-kinase (1-16:1, 2-18:1), nucleus | ATP + 1-phosphatidyl-1D-myo-inositol 4-phosphate (1-16:1, 2-18:1) → ADP + H+ + 1-phosphatidyl-1D-myo-inositol 4,5-bisphosphate (1-16:1, 2-18:1) | nucleus | 2.7.1.68 | RHTO_00646 | -
PI 4-P 5-kinase (1-18:0, 2-18:1), nucleus | ATP + 1-phosphatidyl-1D-myo-inositol 4-phosphate (1-18:0, 2-18:1) → ADP + H+ + 1-phosphatidyl-1D-myo-inositol 4,5-bisphosphate (1-18:0, 2-18:1) | nucleus | 2.7.1.68 | RHTO_00646 | -
PI 4-P 5-kinase (1-18:1, 2-18:1), nucleus | ATP + 1-phosphatidyl-1D-myo-inositol 4-phosphate (1-18:1, 2-18:1) → ADP + H+ + 1-phosphatidyl-1D-myo-inositol 4,5-bisphosphate (1-18:1, 2-18:1) | nucleus | 2.7.1.68 | RHTO_00646 | -
PI 4-P 5-kinase (1-16:0, 2-16:1), cell envelope | ATP + 1-phosphatidyl-1D-myo-inositol 4-phosphate (1-16:0, 2-16:1) → H+ + ADP + 1-phosphatidyl-1D-myo-inositol 4,5-bisphosphate (1-16:0, 2-16:1) | cell envelope | 2.7.1.68 | RHTO_00646 | -
PI 4-P 5-kinase (1-16:1, 2-16:1), cell envelope | ATP + 1-phosphatidyl-1D-myo-inositol 4-phosphate (1-16:1, 2-16:1) → H+ + ADP + 1-phosphatidyl-1D-myo-inositol 4,5-bisphosphate (1-16:1, 2-16:1) | cell envelope | 2.7.1.68 | RHTO_00646 | -
PI 4-P 5-kinase (1-18:0, 2-16:1), cell envelope | ATP + 1-phosphatidyl-1D-myo-inositol 4-phosphate (1-18:0, 2-16:1) → H+ + ADP + 1-phosphatidyl-1D-myo-inositol 4,5-bisphosphate (1-18:0, 2-16:1) | cell envelope | 2.7.1.68 | RHTO_00646 | -
PI 4-P 5-kinase (1-18:1, 2-16:1), cell envelope | ATP + 1-phosphatidyl-1D-myo-inositol 4-phosphate (1-18:1, 2-16:1) → H+ + ADP + 1-phosphatidyl-1D-myo-inositol 4,5-bisphosphate (1-18:1, 2-16:1) | cell envelope | 2.7.1.68 | RHTO_00646 | -
PI 4-P 5-kinase (1-16:0, 2-18:1), cell envelope | ATP + 1-phosphatidyl-1D-myo-inositol 4-phosphate (1-16:0, 2-18:1) → H+ + ADP + 1-phosphatidyl-1D-myo-inositol 4,5-bisphosphate (1-16:0, 2-18:1) | cell envelope | 2.7.1.68 | RHTO_00646 | -
PI 4-P 5-kinase (1-16:1, 2-18:1), cell envelope | ATP + 1-phosphatidyl-1D-myo-inositol 4-phosphate (1-16:1, 2-18:1) → H+ + ADP + 1-phosphatidyl-1D-myo-inositol 4,5-bisphosphate (1-16:1, 2-18:1) | cell envelope | 2.7.1.68 | RHTO_00646 | -
PI 4-P 5-kinase (1-18:0, 2-18:1), cell envelope | ATP + 1-phosphatidyl-1D-myo-inositol 4-phosphate (1-18:0, 2-18:1) → H+ + ADP + 1-phosphatidyl-1D-myo-inositol 4,5-bisphosphate (1-18:0, 2-18:1) | cell envelope | 2.7.1.68 | RHTO_00646 | -
PI 4-P 5-kinase (1-18:1, 2-18:1), cell envelope | ATP + 1-phosphatidyl-1D-myo-inositol 4-phosphate (1-18:1, 2-18:1) → H+ + ADP + 1-phosphatidyl-1D-myo-inositol 4,5-bisphosphate (1-18:1, 2-18:1) | cell envelope | 2.7.1.68 | RHTO_00646 | -
PC phospholipase D (1-16:0, 2-16:1), cell envelope | phosphatidylcholine (1-16:0, 2-16:1) + H2O → choline + H+ + phosphatidate (1-16:0, 2-16:1) | cell envelope | 3.1.4.4 | RHTO_04526 or RHTO_05769 | -
PC phospholipase D (1-16:1, 2-16:1), cell envelope | H2O + phosphatidylcholine (1-16:1, 2-16:1) → choline + H+ + phosphatidate (1-16:1, 2-16:1) | cell envelope | 3.1.4.4 | RHTO_04526 or RHTO_05769 | -
PC phospholipase D (1-18:0, 2-16:1), cell envelope | H2O + phosphatidylcholine (1-18:0, 2-16:1) → choline + H+ + phosphatidate (1-18:0, 2-16:1) | cell envelope | 3.1.4.4 | RHTO_04526 or RHTO_05769 | -
PC phospholipase D (1-18:1, 2-16:1), cell envelope | H2O + phosphatidylcholine (1-18:1, 2-16:1) → choline + H+ + phosphatidate (1-18:1, 2-16:1) | cell envelope | 3.1.4.4 | RHTO_04526 or RHTO_05769 | -
PC phospholipase D (1-16:0, 2-18:1), cell envelope | H2O + phosphatidylcholine (1-16:0, 2-18:1) → choline + H+ + phosphatidate (1-16:0, 2-18:1) | cell envelope | 3.1.4.4 | RHTO_04526 or RHTO_05769 | -
PC phospholipase D (1-16:1, 2-18:1), cell envelope | H2O + phosphatidylcholine (1-16:1, 2-18:1) → choline + H+ + phosphatidate (1-16:1, 2-18:1) | cell envelope | 3.1.4.4 | RHTO_04526 or RHTO_05769 | -
PC phospholipase D (1-18:0, 2-18:1), cell envelope | H2O + phosphatidylcholine (1-18:0, 2-18:1) → choline + H+ + phosphatidate (1-18:0, 2-18:1) | cell envelope | 3.1.4.4 | RHTO_04526 or RHTO_05769 | -
PC phospholipase D (1-18:1, 2-18:1), cell envelope | H2O + phosphatidylcholine (1-18:1, 2-18:1) → choline + H+ + phosphatidate (1-18:1, 2-18:1) | cell envelope | 3.1.4.4 | RHTO_04526 or RHTO_05769 | -